Reaction: (S)-scoulerine (MNXM1302) + a reduced flavin (MNXM728238) + O2 (MNXM735438) = (S)-cheilanthifoline (MNXM1968) + an oxidized flavin (MNXM729100) + 2 H2O (WATER)
Not balanced or not checked.
Compounds:
- (S)-scoulerine (MNXM1302; chebi:17129), C19H21NO4, charge 0, SMILES COC1=CC2=C(C=C1O)[C@@H]1CC3=C(CN1CC2)C(O)=C(OC)C=C3
- a reduced flavin (MNXM728238; chebi:62787), C12H11N4O2*, charge 0, SMILES [*]N1C2=CC(C)=C(C)C=C2NC2=C1NC(=O)NC2=O
- O2 (MNXM735438; chebi:15379), O2, charge 0, SMILES O=O
- (S)-cheilanthifoline (MNXM1968; chebi:16233), C19H19NO4, charge 0, SMILES COC1=CC2=C(C=C1O)[C@@H]1CC3=C(CN1CC2)C1=C(C=C3)OCO1
- an oxidized flavin (MNXM729100; chebi:60531), C12H8N4O2*, charge -1, SMILES [*]N1C2=CC(C)=C(C)C=C2N=C2C(=O)[N-]C(=O)N=C21
- H2O (WATER; mnx:WATER), H2O, charge 0, SMILES [H]O[H]

The same reaction in each source database:
- MetaCyc: (S)-scoulerine + dioxygen + a reduced [NADPH-hemoprotein reductase] => (S)-cheilanthifoline + 2 H2O + an oxidized [NADPH-hemoprotein reductase]

Names: (S)-cheilanthifoline synthase
EC numbers: 1.14.19.65 ((S)-cheilanthifoline synthase)
Source identifiers: MetaCyc 1.14.21.2-RXN
MetaNetX MNXR148392
